ADP (Homo sapiens): relations recorded in INOH
Pathway Commons derived these pairs by rule from the database's reactions. Any PMIDs belong to those reactions, and may not test the pair. Where INOH names a whole class, such as kinases, every member is listed, tested or not.

ADP is used to produce 2'-deoxyguanosine 5'-monophosphate; 2'-deoxyinosine-5'-diphosphate; CDP; Citric acid; L-glutamic acid; ammonia; coenzyme A; creatine; dCDP; dGDP; dTMP; succinic acid; uridine 5'-monophosphate.
ADP reacts with Orthophosphate; dGTP [PMID 7050910, 9099850].